Pathway figure: Cell death receptor-associated signaling pathway
Paper: The Role of Necroptosis in ROS-Mediated Cancer Therapies and Its Promising Applications. Sheng-Kai Hsu, et al. Cancers (Basel). 2020 Aug;12(8):2185. PMC7465132, F2
Possible Homo sapiens genes, matched automatically to the figure's text: FADD, TRADD, CYLD, TRAF2, TAB2, MLKL

Caption: Overview of the cell death receptor-associated signaling pathway. The signaling pathway is initiated by the interaction between the TNFR superfamily members and their ligands. (a) TNF-α binds with TNFR1, which recruits TRADD, TRAF2, CYLD, cIAP1, cIAP2 and RIP1 to form complex I. If cIAP1 polyubiquitinates RIP1, complex I activates both the NF-κB and MAPK signaling pathways. However, if RIP1 is deubiquitinated by CYLD, complex IIa or complex IIb may be subsequently formed to induce apoptosis or necroptosis, respectively. When caspase-8 is intact, the formation of complex II, which leads to apoptosis and RIP3 inhibition, is favored. Conversely, if caspase-8 is compromised, the formation of complex IIb (known as the necrosome), which consists of RIP1, RIP3 and FADD, is inclined to phosphorylate MLKL, leading to necroptosis via the translocation of phosphorylated MLKL and plasma membrane permeabilization. (b) Fas ligand (CD95L) binds with Fas receptor (CD95); this recruits FADD, procaspase-8 and cFLIP to form DISC. Similarly, intact caspase-8 favors the formation of complex IIa and apoptosis. However, inactive caspase-8 contributes to the formation of complex IIb and necroptosis. (c) The interaction between TRAIL and DR4/5 leads to the apoptotic and necroptotic situations mentioned above, based on the activity of caspase-8. (d) In the presence of genotoxic stresses, the removal of IAP or anti-tumor drugs (e.g., etoposide), RIP1 is activated to form the ripotosome, which consists of RIP1, RIP3, FADD, procaspase-8 and . If is present, the phosphorylation of MLKL by the ripotosome is inhibited, and apoptosis is favored. By contrast, the absence of leads to the phosphorylation of MLKL, which favors necroptosis. The figure was redrawn and modified from [].
